Pathway: tRNA-queuosine biosynthesis
Organism: Neisseria meningitidis serogroup B (strain ATCC BAA-335 / MC58)

Class: tRNA modification

Member: S-adenosylmethionine:tRNA ribosyltransferase-isomerase, gene queA (NMB1859), UniProt Q9JXW4, EC 2.4.99.17
  7-aminomethyl-7-carbaguanosine(34) in tRNA + S-adenosyl-L-methionine = epoxyqueuosine(34) in tRNA + adenine + L-methionine + 2 H(+) [RHEA:32155]
  Location: Cytoplasm
  Function: Transfers and isomerizes the ribose moiety from AdoMet to the 7-aminomethyl group of 7-deazaguanine (preQ1-tRNA) to give epoxyqueuosine (oQ-tRNA).
  Evidence for the pathway: by sequence model
Member: NADPH-dependent 7-cyano-7-deazaguanine reductase, gene queF (NMB0317), UniProt Q9K161, EC 1.7.1.13
  7-aminomethyl-7-carbaguanine + 2 NADP(+) = 7-cyano-7-carbaguanine + 2 NADPH + 3 H(+) [RHEA:13409]
  Location: Cytoplasm
  Function: Catalyzes the NADPH-dependent reduction of 7-cyano-7-deazaguanine (preQ0) to 7-aminomethyl-7-deazaguanine (preQ1).
  Evidence for the pathway: by sequence model
Member: Queuine tRNA-ribosyltransferase, gene tgt (NMB0719), UniProt Q9K096, EC 2.4.2.29
  7-aminomethyl-7-carbaguanine + guanosine(34) in tRNA = 7-aminomethyl-7-carbaguanosine(34) in tRNA + guanine [RHEA:24104]
  Cofactors: Zn(2+)
  Function: Catalyzes the base-exchange of a guanine (G) residue with the queuine precursor 7-aminomethyl-7-deazaguanine (PreQ1) at position 34 (anticodon wobble position) in tRNAs with GU(N) anticodons (tRNA-Asp, -Asn, -His and -Tyr). Catalysis occurs through a double-displacement mechanism. The nucleophile active site attacks the C1' of nucleotide 34 to detach the guanine base from the RNA, forming a covalent enzyme-RNA intermediate. The proton acceptor active site deprotonates the incoming PreQ1, allowing a nucleophilic attack on the C1' of the ribose to form the product. After dissociation, two additional enzymatic reactions on the tRNA convert PreQ1 to queuine (Q), resulting in the hypermodified nucleoside queuosine (7-(((4,5-cis-dihydroxy-2-cyclopenten-1-yl)amino)methyl)-7-deazaguanosine).
  Evidence for the pathway: by sequence model
